Pathway figure: Diagram illustrating the various factors contributing to the risk of Alzheimer’s disease (AD), the metabolism of Amyloid precursor protein (APP), and the pathways leading to the development of AD
Paper: Advances in Gold Nanoparticles for the Diagnosis and Management of Alzheimer’s Disease. Bhagavathi Sundaram Sivamaruthi, et al. Pharmaceutics. 2025 Sep;17(9). PMC12473956, F3
Possible Homo sapiens genes, matched automatically to the figure's text: APP, PSEN1, PSEN2, PLG, TNF, GFAP

Caption: A diagram illustrating the various factors contributing to the risk of Alzheimer’s disease (AD), the metabolism of Amyloid precursor protein (APP), and the pathways leading to the development of AD. 4HNE: 4-hydroxynonenal; AICD: APP intracellular domain; ApoE4: Apolipoprotein E4; C99: Membrane-bound 99 amino acid comprising CTF-β; GFAP: Glial fibrillary acidic protein; GSK-3β: Glycogen synthase kinase-3 Beta; IL-1β: Interleukin-1 beta; IP3: inositol 1,4,5-trisphosphate; NF-κB: Nuclear factor kappa-light-chain-enhancer of activated B cells; NFT: Neurofibrillary Tangles; PSEN1: Presenilin 1; PSEN2: Presenilin 2; ROS: Reactive oxygen species; sAPPα: Soluble APPα; sAPPβ: Soluble APPβ; TNFα: Tumor necrosis factor-alpha; ΨMMP: Mitochondrial membrane potential. (Recreated with permission from Kesika et al., 2021 [59] and Elsevier (License number: 5776460676484 dated 26 April 2024; Created in BioRender.com))
